Automatic matches of the figure's words to Homo sapiens gene names (unchecked): RNF43, ZNRF3, GK3, CTNNB1

Caption: The Wnt pathway can be classified as canonical and non-canonical. In the canonical pathway, Wnt signaling when it is on inhibits the degradation of β-catenin, which can regulate transcription of many genes. Wnt signaling is activated by binding of Wnt proteins to surface receptors composed of the seven transmembrane frizzled proteins and the LRP5/6. Upon binding, the cytoplasmic protein disheveled (Dvl) is activated. Activation of Dvl induces the dissociation of GSK-3β from Axin and leads to the inhibition of GSK-3β. Next, the phosphorylation and degradation of β-catenin is inhibited because of the inactivation of the “destruction complex”. Subsequently, stabilized β-catenin translocates into the nucleus leading to transcription of target genes like C-Myc and Cyclin D1. RNF43 (Ring finger protein 43) / ZNRF3 promote FZD receptor turnover. R-spondins or RSPO’s bind to RNF43/ZNRF3 causing their ubiquitination and clearance, resulting in increased cell surface FZD receptors.
Paper: Targeting the Wnt/beta-catenin Pathway in Cancer: Update on Effectors and Inhibitors. Nithya Krishnamurthy, et al. Cancer Treat Rev. ;62:50-60. PMC5745276, F1
Pathway figure: Wnt pathway can be classified as canonical and non-canonical
